Pathway figure: Distinct signaling pathways induced by rhTum and rhEndo
Paper: Endostatin’s Emerging Roles in Angiogenesis, Lymphangiogenesis, Disease, and Clinical Applications. Amit Walia, et al. Biochim Biophys Acta. ;1850(12):2422-2438. PMC4624607, FIGURE 3

Caption: Schematic illustration of distinct signaling pathways induced by rhTum and rhEndo. rhTum binds to αvβ3 integrin, whereas rhEndo binds to α5β1. Both rhEndo and rhTum inhibit phosphorylation of FAK (yellow). Downstream of FAK, rhTum inhibits PI3-K/Akt/mTor/4EBP1 pathway, resulting in inhibition of endothelial protein synthesis and proliferation. MAP kinase pathways are not affected by rhTum. In contrast, inhibition of FAK activation by rhEndo binding to α5β1 integrin leads to inhibition of ERK1/p38 MAP kinase pathways with no effect on PI3-K/Akt/mTOR/4EBP1 pathways, resulting in inhibition of endothelial cell migration. [Adapted from Sudhaker et al. []]
